Organism: Mus musculus

Ligands in cell-cell communication lists:
D-Galactose: listed by MEBOCOST; metabolite transporter
D-Glucose: listed by MEBOCOST; metabolite transporter
D-Mannose: listed by MEBOCOST; metabolite transporter
Dehydroascorbic acid: listed by MEBOCOST; metabolite transporter
Glucosamine: listed by MEBOCOST; metabolite transporter

Receptor: Slc2a1
Protein name: Solute carrier family 2, facilitated glucose transporter member 1